Left side:
- allodeoxycholoyl-CoA [allodeoxycholoyl-CoA(4−)]: CHEBI:137664; formula C45H70N7O19P3S, charge -4; SMILES C[C@H](CCC(=O)SCCNC(=O)CCNC(=O)[C@H](O)C(C)(C)COP(=O)([O-])OP(=O)([O-])OC[C@H]1O[C@@H](n2cnc3c(N)ncnc32)[C@H](O)[C@@H]1OP(=O)([O-])[O-])[C@H]1CC[C@H]2[C@@H]3CC[C@H]4C[C@H](O)CC[C@]4(C)[C@H]3C[C@H](O)[C@]12C
- ursodeoxycholate: CHEBI:78604; formula C24H39O4, charge -1; SMILES C[C@H](CCC(=O)[O-])[C@H]1CC[C@H]2[C@@H]3[C@@H](O)C[C@@H]4C[C@H](O)CC[C@]4(C)[C@H]3CC[C@]12C
Right side:
- ursodeoxycholoyl-CoA [ursodeoxycholoyl-CoA(4−)]: CHEBI:137679; formula C45H70N7O19P3S, charge -4; SMILES C[C@H](CCC(=O)SCCNC(=O)CCNC(=O)[C@H](O)C(C)(C)COP(=O)([O-])OP(=O)([O-])OC[C@H]1O[C@@H](n2cnc3c(N)ncnc32)[C@H](O)[C@@H]1OP(=O)([O-])[O-])[C@H]1CC[C@H]2[C@@H]3[C@@H](O)C[C@@H]4C[C@H](O)CC[C@]4(C)[C@H]3CC[C@]12C
- allodeoxycholate: CHEBI:137662; formula C24H39O4, charge -1; SMILES C[C@H](CCC(=O)[O-])[C@H]1CC[C@H]2[C@@H]3CC[C@H]4C[C@H](O)CC[C@]4(C)[C@H]3C[C@H](O)[C@]12C
Reaction SMILES (left to right): [H][C@@]12CC[C@]3([H])[C@]([H])(C[C@H](O)[C@@]4(C)[C@@]3([H])CC[C@]4([H])[C@]([H])(C)CCC(=O)SCCNC(=O)CCNC(=O)[C@H](O)C(C)(C)COP(=O)([O-])OP(=O)([O-])OC[C@H]3O[C@@H](N4C=NC5=C4N=CN=C5N)[C@H](O)[C@@H]3OP(=O)([O-])[O-])[C@@]1(C)CC[C@@H](O)C2.[H][C@@]12C[C@H](O)CC[C@]1(C)[C@@]1([H])CC[C@@]3(C)[C@@]([H])(CC[C@]3([H])[C@H](C)CCC(=O)[O-])[C@]1([H])[C@@H](O)C2>>[H][C@@]12C[C@H](O)CC[C@]1(C)[C@@]1([H])CC[C@]3(C)[C@@]([H])([C@]([H])(C)CCC(=O)SCCNC(=O)CCNC(=O)[C@H](O)C(C)(C)COP(=O)([O-])OP(=O)([O-])OC[C@H]4O[C@@H](N5C=NC6=C5N=CN=C6N)[C@H](O)[C@@H]4OP(=O)([O-])[O-])CC[C@@]3([H])[C@]1([H])[C@@H](O)C2.[H][C@@]12CC[C@]3([H])[C@]([H])(C[C@H](O)[C@@]4(C)[C@@]3([H])CC[C@]4([H])[C@H](C)CCC(=O)[O-])[C@@]1(C)CC[C@@H](O)C2
Status: approved, chemically balanced.

Enzymes curated in Swiss-Prot (2 proteins, 1 organisms):
- Clostridium scindens (strain JCM 10418 / VPI 12708): baiK, Bile acid CoA-transferase BaiK (B4YST4; physiological direction left-to-right; experimental; PMID:22021638); baiF, Bile acid CoA-transferase BaiF (P19413; physiological direction left-to-right; experimental; PMID:22021638)

Literature: PMID:22021638

These participants make up RHEA:53804: allodeoxycholoyl-CoA + ursodeoxycholate = ursodeoxycholoyl-CoA + allodeoxycholate
